Organism: Homo sapiens
Source: CORUM
Cell line: human cells (HepG2, Caco-2, and HK-2 cells)
Purification: gst pull down; western blot
Reference: PMID 11991719

Subunits (2):
- APOA1 (apolipoprotein A1): Apolipoprotein A-I
- PDE1A (phosphodiesterase 1A): Dual specificity calcium/calmodulin-dependent 3',5'-cyclic nucleotide phosphodiesterase 1A

Complex: APOA1-PDE1A complex
Apolipoprotein A-I (apoA-I) is the major apolipoprotein of high-density lipoproteins (HDL) and has an important role in the regulation of the stability, lipid transport, and metabolism of HDL particles. HCAM1/PDE1A is a type I phosphodiesterase that is activated by calmodulin in the presence of Ca2+ and catalyzes the hydrolysis of cGMP and cAMP. HCAM1 is an intracellular protein indicating a possible function of the interaction of HCAM1 and apoA-I in the retroendocytosis pathway of the HDL particle, a process that has been shown to be dependent on cAMP and Ca2+ (PMID: 11991719). As the interaction between apoA-I and HCAM1 might influence the enzymatic activity of the phosphodiesterase, it might modulate the concentration of the second messenger cAMP and thereby regulate the endocytosis and resecretion of apoA-I.
Synonyms: APOA1-HCAM1 complex
Functions: phosphodiesterase I activity; regulation of endocytosis; apolipoprotein binding; calmodulin-activated 3',5'-cyclic-GMP phosphodiesterase activity; calmodulin-activated 3',5'-cyclic-AMP phosphodiesterase activity
Drugs: Dipyridamole is a non-selective phosphodiesterase (PDE) inhibitor and protects from alpha-Syn-induced toxicity. Neuroprotective efficacy of dipyridamole in human patients appears unlikely, since it does not penetrate the blood-brain barrier. It has little effects on cAMP but mainly elevates cGMP levels. PDE1A and PDE1C isoforms are the relevant therapeutic targets of vinpocetine (PMID: 28904388).
